GMP biosynthesis in Shewanella denitrificans (strain OS217 / ATCC BAA-1090 / DSM 15013)

Class: Purine metabolism

Sub-pathway: GMP from XMP (L-Gln route)
Step 1 of 1: GMP synthase [glutamine-hydrolyzing], gene guaA (Sden_1270), UniProt Q12PS0, EC 6.3.5.2
  XMP + L-glutamine + ATP + H2O = GMP + L-glutamate + AMP + diphosphate + 2 H(+) [RHEA:11680]
  Evidence for the pathway: by sequence model
